Metabolic regulation of mitochondrial transport and mitophagy
Metabolic regulation of mitochondrial dynamics. Prashant Mishra, et al. J Cell Biol. 2016 Feb 15;212(4):379-387. PMC4754720, F4

Metabolic regulation of mitochondrial transport and mitophagy. (A) In mammals, mitochondrial transport is primarily mediated by microtubule-dependent motors, such as kinesin for anterograde movement. Kinesin-1 attaches to mitochondria via its adaptor (Milton) and receptor (Miro). The Miro–Milton–kinesin complex allows for organelle movement under basal conditions. (1) At active synapses of neurons, increased Ca2+ levels result in pausing of mitochondria to supply local ATP to drive energy-intensive processes such as synaptic vesicle recycling. Depending on the model, Ca2+ loading of the EF-hands of Miro is followed by either release of the Miro–Milton–kinesin complex from the microtubule or anchoring of the mitochondrion via syntaphilin. (2) Elevated glucose levels also promote stalling, caused by O-GlcNAc transferase (OGT)-mediated glycosylation of Milton. Although glycosylated Milton is depicted in the syntaphilin model, this is for convenience; the precise method by which glycosylation of Milton mediates stalling is unclear. This regulatory pathway may allow mitochondria to be positioned at locations of nutrient abundance, increasing their efficiency of ATP generation. (B) Multiple mechanisms for regulation of mitophagy have been proposed: (1) Mitochondrial damage leading to loss of membrane potential (ΔΨm) causes Pink1 accumulation (not depicted), followed by Parkin recruitment and ubiquitination of multiple outer membrane proteins. These events activate the outer membrane for processing via the proteasome system (UPS), followed by targeting to autophagosome membranes. (2) Severe energy depletion leads to activation of AMPK, followed by phosphorylation and activation of the autophagy regulator ULK1. ULK1 is then able to activate generalized autophagy, including mitophagy. (3) Hypoxia is able to activate mitophagy via the dephosphorylation of FUNDC1 (on the outer membrane) by the PGAM5 phosphatase. Dephosphorylated FUNDC1 serves to recruit LC3 and autophagosomal membranes. (4) Through unknown mechanisms, enhanced OXPHOS activity in the mitochondrion recruits the autophagy regulator Rheb to the outer membrane receptor Nix. Mitochondrially-localized Rheb then promotes autophagy via recruitment of LC3 molecules.

Text mining of the figure suggests these Homo sapiens genes: OGT, PGAM5, FUNDC1, RHEB, ULK1
